MNXR153387: S-adenosyl-L-methionine:DNA (cytosine-5-)-methyltransferase

Reaction: S-adenosyl-L-homocysteine (MNXM1102167) + 5-Methylcytosine in DNA (MNXM729219) = S-adenosyl-L-methionine (MNXM1363767) + DNA (MNXM634)
Not balanced or not checked.
Compounds:
- S-adenosyl-L-homocysteine (MNXM1102167; chebi:57856), C14H20N6O5S, charge 0, SMILES NC1=NC=NC2=C1N=CN2[C@@H]1O[C@H](CSCC[C@H]([NH3+])C(=O)[O-])[C@@H](O)[C@H]1O
- 5-Methylcytosine in DNA (MNXM729219; keggC:C02967), C20H32N3O17P3*2, charge 0, SMILES [*][C@H]1C[C@H](OP(=O)(O)OC[C@H]2O[C@@H](N3C=C(C)C(N)=NC3=O)C[C@@H]2OP(=O)(O)OC[C@H]2O[C@@H]([*])C[C@@H]2O)[C@@H](COP(=O)(O)O)O1
- S-adenosyl-L-methionine (MNXM1363767; chebi:59789), C15H23N6O5S, charge 1, SMILES C[S+](CC[C@H]([NH3+])C(=O)[O-])C[C@H]1O[C@@H](N2C=NC3=C2N=CN=C3N)[C@H](O)[C@@H]1O
- DNA (MNXM634; keggC:C00039), C15H25O13P2*3, charge 0, SMILES [*][C@H]1C[C@H](OP(=O)(O)OC[C@H]2O[C@@H]([*])C[C@@H]2OP(=O)(O)OC[C@H]2O[C@@H]([*])C[C@@H]2O)[C@@H](CO)O1
EC numbers: 2.1.1.37 (DNA (cytosine-5-)-methyltransferase)

The same reaction in each source database:
- KEGG R00380 (S-adenosyl-L-methionine:DNA (cytosine-5-)-methyltransferase): S-Adenosyl-L-methionine + DNA <=> S-Adenosyl-L-homocysteine + 5-Methylcytosine in DNA
